Caption: Intracellular signaling cascades triggered by CGRP receptor activation. Upon CGRP binding, the CLR-RAMP1 complex undergoes a conformational change that promotes coupling and activation of the heterotrimeric G protein Gs. The dissociated Gαs subunit stimulates adenylyl cyclase (AC), increasing intracellular cAMP concentration, which in turn activates protein kinase A (PKA). PKA phosphorylates multiple substrates, including ATP-sensitive potassium (KATP) channels in vascular smooth muscle (a key mechanism underlying CGRP-induced vasodilation) and the transcription factor CREB (cAMP response element-binding protein), which regulates gene expression involved in neuronal plasticity, survival, and inflammation. Beyond the cAMP-PKA axis, CGRP engages additional pathways in a cell-type-specific manner. The Epac/Rap1/B-Raf/ERK cascade is involved in proliferation and differentiation; the PI3K/Akt pathway, exerts in cardiomyocytes a net inhibitory effect on survival, contrasting with other cardioprotective neuropeptides; the phospholipase C (PLC) pathway, which hydrolyzes phosphatidylinositol 4,5-bisphosphate (PIP2) to generate inositol trisphosphate (IP3) and diacylglycerol (DAG), mobilizes calcium from intracellular stores and activates protein kinase C (PKC), a pathway particularly relevant in osteoblasts. Sustained receptor activation triggers GRK-mediated phosphorylation, β-arrestin recruitment, and clathrin-dependent internalization, mechanisms that limit the duration and intensity of CGRP signaling
Paper: Calcitonin Gene-Related Peptide (CGRP): Biology, Signaling, Pathophysiological Roles, and Therapeutic Applications. María Jesús Ramírez-Expósito, et al. Int J Mol Sci. 2026 Jun;27(11). PMC13256775, F2
Pathway figure: Intracellular signaling cascades triggered by CGRP receptor activation
